Left side:
- N-(5Z,8Z,11Z,14Z-eicosatetraenoyl)-ethanolamine [anandamide]: CHEBI:2700; formula C22H37NO2, charge 0; SMILES CCCCC/C=C\C/C=C\C/C=C\C/C=C\CCCC(=O)NCCO
- reduced [NADPH--hemoprotein reductase]: GENERIC:11964; reactive part FMNH2 (CHEBI:57618)
- O2 [dioxygen]: CHEBI:15379; formula O2, charge 0; SMILES O=O
Right side:
- N-(20-hydroxy-5Z,8Z,11Z,14Z-eicosatetraenoyl)-ethanolamine [N-(20-hydroxyarachidonoyl)ethanolamine]: CHEBI:136992; formula C22H37NO3, charge 0; SMILES O=C(CCC/C=C\C/C=C\C/C=C\C/C=C\CCCCCO)NCCO
- oxidized [NADPH--hemoprotein reductase]: GENERIC:11965; reactive part FMN (CHEBI:58210)
- H2O [water]: CHEBI:15377; formula H2O, charge 0; SMILES O
- H(+) [hydron]: CHEBI:15378; formula H, charge 1; SMILES [H+]
Reaction SMILES (left to right): CCCCC/C=C\C/C=C\C/C=C\C/C=C\CCCC(=O)NCCO.CC1=C(C)C=C2C(=C1)NC1=C(NC(=O)NC1=O)N2C[C@H](O)[C@H](O)[C@H](O)COP(=O)([O-])[O-].O=O>>O=C(CCC/C=C\C/C=C\C/C=C\C/C=C\CCCCCO)NCCO.CC1=C(C)C=C2C(=C1)/N=C1/C(=O)[N-]C(=O)N=C1N2C[C@H](O)[C@H](O)[C@H](O)COP(=O)([O-])[O-].[H]O[H].[H+]
Status: approved, chemically balanced.

Enzymes curated in Swiss-Prot (3 proteins, 3 organisms):
- Homo sapiens (Human): CYP2D6, Cytochrome P450 2D6 (P10635; physiological direction left-to-right; experimental; PMID:18698000, PMID:21289075)
- Pan paniscus (Pygmy chimpanzee) (Bonobo): CYP2D6, Cytochrome P450 2D6 (Q2XNC9; physiological direction left-to-right; by similarity)
- Pan troglodytes (Chimpanzee): CYP2D6, Cytochrome P450 2D6 (Q2XNC8; physiological direction left-to-right; by similarity)

Literature: PMID:21289075, PMID:18698000

These participants make up RHEA:53152: N-(5Z,8Z,11Z,14Z-eicosatetraenoyl)-ethanolamine + reduced [NADPH--hemoprotein reductase] + O2 = N-(20-hydroxy-5Z,8Z,11Z,14Z-eicosatetraenoyl)-ethanolamine + oxidized [NADPH--hemoprotein reductase] + H2O + H(+)
